Reaction: L-alanine + 2-oxobutanoate = (2S)-2-aminobutanoate + pyruvate
Mass and charge balanced.

The same reaction in each source database:
- KEGG: L-Alanine + 2-Oxobutanoate <=> Pyruvate + (S)-2-Aminobutanoate
- Rhea: 2-oxobutanoate + L-alanine = (2S)-2-aminobutanoate + pyruvate

Names: L-alanine:2-oxobutanoate aminotransferase; alanine--glyoxylate transaminase
EC numbers: 2.6.1.44 (alanine--glyoxylate transaminase)
Source identifiers: KEGG R10992, Rhea 77355
MetaNetX MNXR114296
